MNXR145310: reaction in the MetaNetX namespace

Reaction: dimethylallyl diphosphate + NADP(+) + Coenzyme ferredoxin 420-2 (reduced) = Coenzyme ferredoxin 420-2 (oxidized) + NADPH + isopentenyl diphosphate
Not balanced or not checked.

The same reaction in each source database:
- BiGG IPDDI3y: Dimethylallyl diphosphate + Nicotinamide adenine dinucleotide phosphate + Coenzyme ferredoxin 420-2 (reduced) = H+ + Isopentenyl diphosphate + Nicotinamide adenine dinucleotide phosphate - reduced + Coenzyme ferredoxin 420-2 (oxidized)
